L-leucine biosynthesis

Organism: Saccharomyces cerevisiae S288C
Source: YeastPathways SGD 22.5

Identifier: LEUSYN-PWY-1
Pathway class: L-leucine Biosynthesis
Part of: superpathway of branched chain amino acid biosynthesis
Linked pathways: 3-methyl-2-oxobutanoate -> L-valine biosynthesis
References: PMID 12626680

Steps:
1. 3-methyl-2-oxobutanoate + acetyl-CoA + H2O => H+ + (2S)-2-isopropylmalate + coenzyme A (EC 2.3.3.13; 2-ISOPROPYLMALATESYN-RXN)
   enzyme: alpha-isopropylmalate synthase, minor isozyme, encoded by LEU9 (YOR108W)
   enzyme: alpha-isopropylmalate synthase, encoded by LEU4 (YNL104C)
2. (2S)-2-isopropylmalate <=> (2R,3S)-3-isopropylmalate (EC 4.2.1.33; RXN-13163)
   enzyme: isopropylmalate isomerase, encoded by LEU1 (YGL009C)
3. (2R,3S)-3-isopropylmalate + NAD+ => 4-methyl-2-oxopentanoate + CO2 + NADH (EC 1.1.1.85; RXN-13158)
   no enzyme is linked to this step in the database
4. L-glutamate + 4-methyl-2-oxopentanoate <=> L-leucine + 2-oxoglutarate (EC 2.6.1.6, 2.6.1.42; BRANCHED-CHAINAMINOTRANSFERLEU-RXN)
   enzyme: branched-chain amino acid transaminase, encoded by BAT2 (YJR148W); evidence: PMID 8798704, 10989445, 8702755
   enzyme: L-leucine:2-oxoglutarate aminotransferase, encoded by BAT1 (YHR208W); evidence: experimental, PMID 8798704, 8702755

Genes (6): LEU9, LEU4, LEU1, BAT2, BAT1, LEU2
